Congenital Disorder of Glycosylation CDG-IId (SMP0000579, PW000555)

Organism: Homo sapiens
Category: Metabolite Pathway / Disease

Reactions and transport:
1. Adenosine triphosphate + Uridine 5'-diphosphate => Adenosine diphosphate + Uridine triphosphate; enzyme: Nucleoside diphosphate kinase B (NME2); in Cytosol
2. Glucose 1-phosphate + Uridine triphosphate => Pyrophosphate + Uridine diphosphate glucose; enzyme: UTP--glucose-1-phosphate uridylyltransferase (UGP2); EC 2.7.7.9; in Cytosol
3. Glucose 1-phosphate + Uridine diphosphategalactose <=> Galactose 1-phosphate + Uridine diphosphate glucose; enzyme: Galactose-1-phosphate uridylyltransferase (GALT); EC 2.7.7.12; in Cytosol
4. Uridine 5'-diphosphate + Water => Uridine 5'-monophosphate + Phosphoric acid; enzyme: Soluble calcium-activated nucleotidase 1 (CANT1); EC 3.6.1.6; in Golgi apparatus
5. Transport: Uridine diphosphategalactose [Cytosol] + Uridine 5'-monophosphate [Golgi apparatus] => Uridine diphosphategalactose [Golgi apparatus] + Uridine 5'-monophosphate [Cytosol]; transporter: UDP-galactose translocator (SLC35A2)
6. Adenosine triphosphate + Uridine 5'-monophosphate => Adenosine diphosphate + Uridine 5'-diphosphate; enzyme: UMP-CMP kinase (CMPK1); in Cytosol
7. Glucose 1-phosphate + Water => Phosphate + D-Glucose; enzyme: Glucose-6-phosphatase (G6PC1); EC 3.1.3.9; in Cytosol
8. Transport: D-Glucose [Cytosol] => D-Glucose [Golgi apparatus]; transporter: Solute carrier family 2, facilitated glucose transporter member 1 (SLC2A1)
9. D-Glucose + Uridine diphosphategalactose => α-Lactose + Uridine 5'-diphosphate; enzyme: Lactose synthase (LALBA, B4GALT1); in Golgi apparatus

Proteins:
Solute carrier family 2, facilitated glucose transporter member 1 (SLC2A1, P11166); UMP-CMP kinase (CMPK1, P30085); UDP-galactose translocator (SLC35A2, P78381); Nucleoside diphosphate kinase B (NME2, P22392); UTP--glucose-1-phosphate uridylyltransferase (UGP2, Q16851); Beta-1,4-galactosyltransferase 1 (B4GALT1, P15291); Glucose-6-phosphatase (G6PC1, P35575); Alpha-lactalbumin (LALBA, P00709); Galactose-1-phosphate uridylyltransferase (GALT, P07902); Soluble calcium-activated nucleotidase 1 (CANT1, Q8WVQ1)

Metabolites:
Adenosine diphosphate; Adenosine triphosphate; D-Glucose; Galactose 1-phosphate; Glucose 1-phosphate; Phosphate; Phosphoric acid; Pyrophosphate; Uridine 5'-diphosphate; Uridine 5'-monophosphate; Uridine diphosphate glucose; Uridine diphosphategalactose; Uridine triphosphate; Water; α-Lactose

Summary:
The congenital disorder of glycosylation type IID, also called CDG IId or CDG2D is a recessive genetic disorder caused by an autosomal mutation in the B4GALT1 gene which encodes the protein beta-1,4-galactosyltrasnferase 1. This protein is responsible for the conversion of D-glucose and uridine diphosphategalactose to alpha-lactose and uridine 5’-diphosphate. This reaction occurs in the mammary glands during lactation, and may be present during oligosaccharide synthesis in glycoproteins. This is a type II disorder, which means that the glycosylation steps affected are trimming, elongation and processing of glycans, whereas in type I disorders, the steps that are disrupted are assembly of oligosaccharides and their transfer. CDG disorders are characterized by mental and motor retardation, as well as increased levels of transferrins in the serum.

References:
PMID 11930273, PMID 11901181, PMID 8211187, PMID 14702039, PMID 16625196, PMID 8354390, PMID 8631325